MRPL10: innate immunity interactions
Curated in InnateDB. Organism: Homo sapiens.

- APP interacts with MRPL10 (physical association). protein array, PMID 21832049